glutathione synthase
Rhea reaction RHEA:13557

Enzyme classification: EC 6.3.2.3, glutathione synthase
Equation: gamma-L-glutamyl-L-cysteine + glycine + ATP = glutathione + ADP + phosphate + H(+)
Participants:
- gamma-L-glutamyl-L-cysteine [L-γ-glutamyl-L-cysteinate(1−)]: CHEBI:58173; formula C8H13N2O5S, charge -1; SMILES [NH3+][C@@H](CCC(=O)N[C@@H](CS)C(=O)[O-])C(=O)[O-]
- glycine [glycine zwitterion]: CHEBI:57305; formula C2H5NO2, charge 0; SMILES [NH3+]CC(=O)[O-]
- ATP [ATP(4−)]: CHEBI:30616; formula C10H12N5O13P3, charge -4; SMILES Nc1ncnc2c1ncn2[C@@H]1O[C@H](COP(=O)([O-])OP(=O)([O-])OP(=O)([O-])[O-])[C@@H](O)[C@H]1O
- glutathione [glutathionate(1−)]: CHEBI:57925; formula C10H16N3O6S, charge -1; SMILES [NH3+][C@@H](CCC(=O)N[C@@H](CS)C(=O)NCC(=O)[O-])C(=O)[O-]
- ADP [ADP(3−)]: CHEBI:456216; formula C10H12N5O10P2, charge -3; SMILES Nc1ncnc2c1ncn2[C@@H]1O[C@H](COP(=O)([O-])OP(=O)([O-])[O-])[C@@H](O)[C@H]1O
- phosphate [hydrogenphosphate]: CHEBI:43474; formula HO4P, charge -2; SMILES O=P([O-])([O-])O
- H(+) [hydron]: CHEBI:15378; formula H, charge 1; SMILES [H+]
Reaction SMILES (left to right): [NH3+][C@@H](CCC(=O)N[C@@H](CS)C(=O)[O-])C(=O)[O-].[NH3+]CC(=O)[O-].NC1=NC=NC2=C1N=CN2[C@@H]1O[C@H](COP(=O)([O-])OP(=O)([O-])OP(=O)([O-])[O-])[C@@H](O)[C@H]1O>>[NH3+][C@@H](CCC(=O)N[C@@H](CS)C(=O)NCC(=O)[O-])C(=O)[O-].NC1=NC=NC2=C1N=CN2[C@@H]1O[C@H](COP(=O)([O-])OP(=O)([O-])[O-])[C@@H](O)[C@H]1O.O=P([O-])([O-])O.[H+]
Status: approved, chemically balanced.
Gene Ontology function: GO:0004363 glutathione synthase activity
Cross-references: EcoCyc GLUTATHIONE-SYN-RXN; MetaCyc GLUTATHIONE-SYN-RXN; M-CSA M0199; Reactome R-HSA-174394.5; KEGG R00497

Enzymes curated in Swiss-Prot (80 proteins, 80 organisms):
- Homo sapiens (Human): GSS, Glutathione synthetase (P48637; physiological direction left-to-right; experimental; PMID:7646467, PMID:9215686)
- Rattus norvegicus (Rat): Gss, Glutathione synthetase (P46413; physiological direction left-to-right; experimental; PMID:7862666)
- Saccharomyces cerevisiae (strain ATCC 204508 / S288c) (Baker's yeast): GSH2, Glutathione synthetase GSH2 (Q08220; physiological direction left-to-right; experimental; PMID:9512666)
- Agrobacterium fabrum (strain C58 / ATCC 33970) (Agrobacterium tumefaciens (strain C58)): gshB, Glutathione synthetase (Q8UII5; by sequence model)
- Anaplasma centrale: gshB, Glutathione synthetase (P35667; by sequence model)
- Arabidopsis thaliana (Mouse-ear cress): GSH2, Glutathione synthetase, chloroplastic (P46416)
- Bordetella bronchiseptica (strain ATCC BAA-588 / NCTC 13252 / RB50) (Alcaligenes bronchisepticus): gshB, Glutathione synthetase (Q7WKF5; by sequence model)
- Bordetella parapertussis (strain 12822 / ATCC BAA-587 / NCTC 13253): gshB, Glutathione synthetase (Q7W910; by sequence model)
- Bordetella pertussis (strain Tohama I / ATCC BAA-589 / NCTC 13251): gshB, Glutathione synthetase (Q7VY62; by sequence model)
- Bos taurus (Bovine): GSS, Glutathione synthetase (Q5EAC2; physiological direction left-to-right; by similarity)
- Bradyrhizobium diazoefficiens (strain JCM 10833 / BCRC 13528 / IAM 13628 / NBRC 14792 / USDA 110): gshB, Glutathione synthetase (Q89WL0; by sequence model)
- Brassica juncea (Indian mustard) (Sinapis juncea): GSH2, Glutathione synthetase, chloroplastic (O23732)
- Brucella melitensis biotype 1 (strain ATCC 23456 / CCUG 17765 / NCTC 10094 / 16M): gshB, Glutathione synthetase (Q8YE82; by sequence model)
- Brucella suis biovar 1 (strain 1330): gshb, Glutathione synthetase (Q8FXW6; by sequence model)
- Buchnera aphidicola subsp. Acyrthosiphon pisum (strain APS) (Acyrthosiphon pisum symbiotic bacterium): gshB, Glutathione synthetase (P57612; by sequence model)
- Buchnera aphidicola subsp. Baizongia pistaciae (strain Bp): gshB, Glutathione synthetase (P59495; by sequence model)
- Buchnera aphidicola subsp. Schizaphis graminum (strain Sg): gshB, Glutathione synthetase (Q8K931; by sequence model)
- Caulobacter vibrioides (strain ATCC 19089 / CIP 103742 / CB 15) (Caulobacter crescentus): gshB, Glutathione synthetase (Q9ABS9; by sequence model)
- Chromobacterium violaceum (strain ATCC 12472 / DSM 30191 / JCM 1249 / CCUG 213 / NBRC 12614 / NCIMB 9131 / NCTC 9757 / MK): gshB, Glutathione synthetase (Q7NQ65; by sequence model)
- Citrobacter rodentium: gshB, Glutathione synthetase (A0A482PU20; curator inference; PMID:31974499)
- Clostridium perfringens (strain 13 / Type A): gshAB, Glutathione biosynthesis bifunctional protein GshAB (Q8XK30; by sequence model)
- Coxiella burnetii (strain RSA 493 / Nine Mile phase I): gshB, Glutathione synthetase (Q83AL0; by sequence model)
- Desulfotalea psychrophila (strain LSv54 / DSM 12343): gshAB, Glutathione biosynthesis bifunctional protein GshAB (Q6ANW2; by sequence model)
- Dictyostelium discoideum (Social amoeba): gshB, Glutathione synthetase (Q54E83)
- Enterococcus faecalis (strain ATCC 700802 / V583): gshAB, Glutathione biosynthesis bifunctional protein GshAB (Q82ZG8; by sequence model)
- Escherichia coli (strain K12): gshB, Glutathione synthetase (P04425)
- Escherichia coli O127:H6 (strain E2348/69 / EPEC): gshB, Glutathione synthetase (B7UHZ4; by sequence model)
- Escherichia coli O157:H7: gshB, Glutathione synthetase (P58578; by sequence model)
- Escherichia coli O6:H1 (strain CFT073 / ATCC 700928 / UPEC): gshB, Glutathione synthetase (Q8FE30; by sequence model)
- Gloeobacter violaceus (strain ATCC 29082 / PCC 7421): gshB, Glutathione synthetase (Q7NF44; by sequence model)
- Lactiplantibacillus plantarum (strain ATCC BAA-793 / NCIMB 8826 / WCFS1) (Lactobacillus plantarum): gshAB, Glutathione biosynthesis bifunctional protein GshAB (Q88UW5)
- Listeria innocua serovar 6a (strain ATCC BAA-680 / CLIP 11262): gshAB, Glutathione biosynthesis bifunctional protein GshAB (Q926X7; by sequence model)
- Listeria monocytogenes serotype 4b (strain F2365): gshAB, Glutathione biosynthesis bifunctional protein GshAB (Q71VZ1; by sequence model)
- Listeria monocytogenes serovar 1/2a (strain ATCC BAA-679 / EGD-e): gshAB, Glutathione biosynthesis bifunctional protein GshAB (Q8Y3R3; by sequence model)
- Listeria welshimeri serovar 6b (strain ATCC 35897 / DSM 20650 / CCUG 15529 / CIP 8149 / NCTC 11857 / SLCC 5334 / V8): gshAB, Glutathione biosynthesis bifunctional protein GshAB (A0AMA3; by sequence model)
- Macaca fascicularis (Crab-eating macaque) (Cynomolgus monkey): GSS, Glutathione synthetase (Q8HXX5; physiological direction left-to-right; by similarity)
- Mannheimia succiniciproducens (strain KCTC 0769BP / MBEL55E): gshAB, Glutathione biosynthesis bifunctional protein GshAB (Q65RX0; by sequence model)
- Mesorhizobium japonicum (strain LMG 29417 / CECT 9101 / MAFF 303099) (Mesorhizobium loti (strain MAFF 303099)): gshB, Glutathione synthetase (Q98DE8; by sequence model)
- Mus musculus (Mouse): Gss, Glutathione synthetase (P51855; physiological direction left-to-right; by similarity)
- Neisseria meningitidis serogroup A / serotype 4A (strain DSM 15465 / Z2491): gshB, Glutathione synthetase (Q9JTJ6; by sequence model)
- Neisseria meningitidis serogroup B (strain ATCC BAA-335 / MC58): gshB, Glutathione synthetase (Q9JYJ3; by sequence model)
- Nitrosomonas europaea (strain ATCC 19718 / CIP 103999 / KCTC 2705 / NBRC 14298): gshB, Glutathione synthetase (Q82V16; by sequence model)
- Nostoc sp. (strain PCC 7120 / SAG 25.82 / UTEX 2576): gshB, Glutathione synthetase (P45480; by sequence model)
- Parasynechococcus marenigrum (strain WH8102): gshB, Glutathione synthetase (Q7U3W8; by sequence model)
- Pasteurella multocida (strain Pm70): gshAB, Glutathione biosynthesis bifunctional protein GshAB (Q9CM00; by sequence model)
- Photorhabdus laumondii subsp. laumondii (strain DSM 15139 / CIP 105565 / TT01) (Photorhabdus luminescens subsp. laumondii): gshB, Glutathione synthetase (Q7M7H8; by sequence model)
- Prochlorococcus marinus (strain MIT 9313): gshB, Glutathione synthetase (Q7TUK9; by sequence model)
- Prochlorococcus marinus (strain SARG / CCMP1375 / SS120): gshB, Glutathione synthetase (Q7TVB0; by sequence model)
- Prochlorococcus marinus subsp. pastoris (strain CCMP1986 / NIES-2087 / MED4): gshB, Glutathione synthetase (Q7TUG9; by sequence model)
- Pseudomonas aeruginosa (strain ATCC 15692 / DSM 22644 / CIP 104116 / JCM 14847 / LMG 12228 / 1C / PRS 101 / PAO1): gshB, Glutathione synthetase (Q9I697; by sequence model)
- Pseudomonas putida (strain ATCC 47054 / DSM 6125 / CFBP 8728 / NCIMB 11950 / KT2440): gshB, Glutathione synthetase (Q88D35; by sequence model)
- Pseudomonas syringae pv. tomato (strain ATCC BAA-871 / DC3000): gshB, Glutathione synthetase (Q87VA4; by sequence model)
- Ralstonia nicotianae (strain ATCC BAA-1114 / GMI1000) (Ralstonia solanacearum): gshB, Glutathione synthetase (P58579; by sequence model)
- Rhizobium meliloti (strain 1021) (Ensifer meliloti) (Sinorhizobium meliloti): gshB, Glutathione synthetase (Q92SN3; by sequence model)
- Rhodopseudomonas palustris (strain ATCC BAA-98 / CGA009): gshB, Glutathione synthetase (P61396; by sequence model)
- Salmonella typhi: gshB, Glutathione synthetase (P58581; by sequence model)
- Salmonella typhimurium (strain LT2 / SGSC1412 / ATCC 700720): gshB, Glutathione synthetase (P58580; by sequence model)
- Schizosaccharomyces pombe (strain 972 / ATCC 24843) (Fission yeast): gsa1, Glutathione synthetase large chain (P35669)
- Shewanella oneidensis (strain ATCC 700550 / JCM 31522 / CIP 106686 / LMG 19005 / NCIMB 14063 / MR-1): gshB, Glutathione synthetase (Q8EIK8; by sequence model)
- Shigella flexneri: gshB, Glutathione synthetase (Q83Q91; by sequence model)
- Solanum lycopersicum (Tomato) (Lycopersicon esculentum): GSH2, Glutathione synthetase, chloroplastic (O22494)
- Streptococcus agalactiae serotype III (strain NEM316): gshAB, Glutathione biosynthesis bifunctional protein GshAB (Q8E399; by sequence model)
- Streptococcus agalactiae serotype V (strain ATCC BAA-611 / 2603 V/R): gshAB, Glutathione biosynthesis bifunctional protein GshAB (Q8DXM9; by sequence model)
- Streptococcus mutans serotype c (strain ATCC 700610 / UA159): gshAB, Glutathione biosynthesis bifunctional protein GshAB (Q8DW15; by sequence model)
- Streptococcus thermophilus (strain ATCC BAA-250 / LMG 18311): gshAB, Glutathione biosynthesis bifunctional protein GshAB (Q5M3J8; by sequence model)
- Streptococcus thermophilus (strain CNRZ 1066): gshAB, Glutathione biosynthesis bifunctional protein GshAB (Q5LYY5; by sequence model)
- Synechococcus elongatus (strain ATCC 33912 / PCC 7942 / FACHB-805) (Anacystis nidulans R2): gshB, Glutathione synthetase (O32463; by sequence model)
- Synechocystis sp. (strain ATCC 27184 / PCC 6803 / Kazusa): gshB, Glutathione synthetase (P73493; by sequence model)
- Thermosynechococcus vestitus (strain NIES-2133 / IAM M-273 / BP-1): gshB, Glutathione synthetase (Q8DKF1; by sequence model)
- Vibrio cholerae serotype O1 (strain ATCC 39315 / El Tor Inaba N16961): gshB, Glutathione synthetase (Q9KUP7; by sequence model)
- Vibrio parahaemolyticus serotype O3:K6 (strain RIMD 2210633): gshB, Glutathione synthetase (Q87LK1; by sequence model)
- Vibrio vulnificus (strain CMCP6): gshB, Glutathione synthetase (Q8DCA9; by sequence model)
- Vibrio vulnificus (strain YJ016): gshB, Glutathione synthetase (Q7MHK1; by sequence model)
- Wigglesworthia glossinidia brevipalpis: gshB, Glutathione synthetase (Q8D335; by sequence model)
- Xanthomonas campestris pv. campestris (strain ATCC 33913 / DSM 3586 / NCPPB 528 / LMG 568 / P 25): gshB, Glutathione synthetase (Q8P6P1; by sequence model)
- Xanthomonas citri pv. citri (strain 306): gshB, Glutathione synthetase (Q8PHZ5; by sequence model)
- Xenopus laevis (African clawed frog): gss, Glutathione synthetase (P35668; physiological direction left-to-right; by similarity)
- Xylella fastidiosa (strain 9a5c): gshB, Glutathione synthetase (Q9PC29; by sequence model)
- Xylella fastidiosa (strain Temecula1 / ATCC 700964): gshB, Glutathione synthetase (Q87D42; by sequence model)
- Yersinia pestis: gshB, Glutathione synthetase (P58582; by sequence model)

Literature: PMID:8810901
